Regulator: FGFR4 (fibroblast growth factor receptor 4)
Species: Homo sapiens
Database: CollecTRI2
Regulator class: other regulator or complex
Content: signed links from curated resources and from text mining of abstracts (ExTRI2); counts in brackets are statements of an increase or a decrease

Activated targets (1):
- FGFR4 (fibroblast growth factor receptor 4): GOA
